ATP8B4
Organism: Homo sapiens
Identifier: Q8TF62
Protein name: Probable phospholipid-transporting ATPase IM

Regulation collected from pathway and interaction resources:
- FOXP3 (Forkhead box protein P3) regulates transcription of ATP8B4 [HTRIdb; PMID 20554955]
- Binding partners, no direction known: TMEM30A [HINT, IntAct; PMID 20947505, 20961850]

Intercellular roles and location: intracellular, plasma membrane, receptor, transmembrane